DHHC-containing proteins

Organism: Plasmodium falciparum 3D7
Source: Malaria Parasite Metabolic Pathways (MPMP)

Proteins in the map:
- PF3D7_0202900: palmitoyltransferase, putative
- PF3D7_0303400: palmitoyltransferase
- PF3D7_0609800: palmitoyltransferase, putative
- PF3D7_0714300: palmitoyltransferase, putative
- PF3D7_0932500: palmitoyltransferase, putative
- PF3D7_1115900: palmitoyltransferase DHHC9
- PF3D7_1121000: palmitoyltransferase DHHC3
- PF3D7_1321400: palmitoyltransferase, putative
- PF3D7_1322500: palmitoyltransferase DHHC5

Category: Biochemistry > Carbohydrates
